Pathway figure: Diagrammatic overview of the late stages of the HIV life-cycle
Paper: Wrapping up the bad news – HIV assembly and release. Bo Meng, et al. Retrovirology. 2013;10:5-5. PMC3558412, F1
Candidate Homo sapiens genes, from OCR of the figure and alias matching: UPF1, ABCE1, TSG101, PRD

Caption: Diagrammatic overview of the late stages of the HIV life-cycle. (A) After transcription the full length viral RNA is exported from the nucleus to the cytoplasm for Gag (and Gag-Pol) synthesis. Singly spliced RNA is exported to produce the envelope glycoproteins (dark blue). Gag binds to a dimeric genomic RNA via its NC domain to form ribonucleoprotein complex which is trafficked to the membrane where more Gag assembles and budding occurs (black dashed-box and B). During HIV particle assembly or soon after particle release, protease (PR, not shown) cleaves the Gag polyprotein to MA, CA and NC and protein rearrangement occurs to form the mature virion. (B) Close-up view of the HIV budding process. ESCRT-I is recruited to the budding site via interactions between PTAP in p6 of Gag and TSG101 of ESCRT-I (black arrow). The link to ESCRT-III (CHMPs) for budding is via an unknown mechanism but seems to bypass ESCRT-II (black dashed-arrow). Additionally/alternatively, ALIX binds to YPXnL motif also in p6 and NC via V and Bro1 domain, respectively and directs Gag to ESCRT-III via its Bro1 domain for budding (blue arrow). RNA involvement in NC-ALIX binding has been suggested (wavy line), but the identity of the RNA is not clear. HIV has no PPXY motif, but the NEDD4-like ubiquitin ligase family has also been implicated in facilitating HIV joining the ESCRT pathway for budding probably via adaptors on the plasma membrane (NEDD4-2; red arrow) or the ALIX pathway (NEDD4-1). For membrane scission to occur, ESCRT-III components are activated and polymerized to form a dome-shaped structure. VPS4, regulated by LIP5-CHMP5 and CHMP1-ISTI binary complexes (not shown), is recruited to the budding site where it multimerizes to form a dodecamer and disassembles the ESCRT-III filaments for recycling. How membrane scission occurs is unknown.
